# Citalopram
KEGG drug group DG00943

[Class]
- Neuropsychiatric agent
- DG01659  Selective serotonin reuptake inhibitor (SSRI)
- Metabolizing enzyme substrate
- DG01644  CYP2D6 substrate
- DG01633  CYP3A/CYP3A4 substrate
- DG02913  CYP3A4 substrate
- Metabolizing enzyme inhibitor
- DG01933  CYP2C19 inhibitor
- Transporter substrate
- DG01665  ABCB1 substrate

[Members]
- D07704  Citalopram (USP/INN)
- D00822  Citalopram hydrobromide (USP)  <US>
- D07705  Citalopram hydrochloride

[Comment]
- ATC code: N06AB04
